DIAPH3: pathway-derived functional interactions
Reactome functional interaction network. Organism: Homo sapiens.

- DIAPH3 is acted on by [activation] CDC42.
- DIAPH3 is acted on by [expression control] E2F4.
- DIAPH3 is functionally linked, without direction, to [same complex, shared input] RHOA, RHOB.
- DIAPH3 is inhibited by (-) [inhibition] ABI1, CYFIP2, NCKAP1, WASF2.